Reaction: (4R,5S)-dethiobiotin + 2 reduced [2Fe-2S]-[ferredoxin] + (sulfur carrier)-SH + 2 S-adenosyl-L-methionine = 2 oxidized [2Fe-2S]-[ferredoxin] + (sulfur carrier)-H + 2 5'-deoxyadenosine + biotin + 2 L-methionine
Not balanced or not checked.
Compounds:
- (4R,5S)-dethiobiotin (MNXM1020; chebi:149473), C10H17N2O3, charge -1, SMILES C[C@@H]1NC(=O)N[C@@H]1CCCCCC(=O)[O-]
- reduced [2Fe-2S]-[ferredoxin] (MNXM1089882; rheaG:10001)
- (sulfur carrier)-SH (MNXM1090952; rheaG:14737)
- S-adenosyl-L-methionine (MNXM1363767; chebi:59789), C15H23N6O5S, charge 1, SMILES C[S+](CC[C@H]([NH3+])C(=O)[O-])C[C@H]1O[C@@H](N2C=NC3=C2N=CN=C3N)[C@H](O)[C@@H]1O
- oxidized [2Fe-2S]-[ferredoxin] (MNXM1089881; rheaG:10000)
- (sulfur carrier)-H (MNXM1090953; rheaG:14739)
- 5'-deoxyadenosine (MNXM1103313; chebi:17319), C10H13N5O3, charge 0, SMILES C[C@H]1O[C@@H](N2C=NC3=C2N=CN=C3N)[C@H](O)[C@@H]1O
- biotin (MNXM304; chebi:57586), C10H15N2O3S, charge -1, SMILES O=C([O-])CCCC[C@@H]1SC[C@@H]2NC(=O)N[C@@H]21
- L-methionine (MNXM738804; chebi:57844), C5H11NO2S, charge 0, SMILES CSCC[C@H]([NH3+])C(=O)[O-]

The same reaction in each source database:
- Rhea: (4R,5S)-dethiobiotin + (sulfur carrier)-SH + 2 reduced [2Fe-2S]-[ferredoxin] + 2 S-adenosyl-L-methionine = (sulfur carrier)-H + biotin + 2 5'-deoxyadenosine + 2 L-methionine + 2 oxidized [2Fe-2S]-[ferredoxin]

Names: biotin synthase
EC numbers: 2.8.1.6 (biotin synthase)
Source identifiers: Rhea 22060
MetaNetX MNXR166186
